# SKY1

Organism: Saccharomyces cerevisiae
Source: iPTMnet
Note: the organism is that of the substrates

Substrates (phosphorylation sites) (2):
- NPL3 (mRNA-binding protein NPL3): S411 (PhosphoGRID); PMID 10952997, 11233987, 14759366, 15145958, 17239901, 18391019, 18818768
- ZRT1 (high-affinity Zn(2+) transporter ZRT1): T187 (PhosphoGRID); PMID 19779198, 21177495
